Pathway: polypeptide chain elongation
Organism: Solanum lycopersicum (Tomato) (Lycopersicon esculentum)

Class: Protein biosynthesis

Member: Elongation factor Ts, mitochondrial, gene EFTS, UniProt Q9SWW0
  Location: Mitochondrion matrix
  Function: Associates with the EF-Tu.GDP complex and induces the exchange of GDP to GTP (PubMed:14750528). It remains bound to the aminoacyl-tRNA.EF-Tu.GTP complex up to the GTP hydrolysis stage on the ribosome. Participates in mitochondrial translation (PubMed:14750528).
  Evidence for the pathway: experimental (PMID:14750528)
